Kat6b (MGI:MGI:1858746)
Organism: Mus musculus
Type: Gene Ontology causal activity model

Annotated activities:
- Kat6b has histone acetyltransferase activity [direct assay: PMID 10821753]
- Kat6b acts causally upstream of or within cellular response to leukemia inhibitory factor [expression pattern: PMID 20439489]